RPS26 (ribosomal protein S26)
Signalling relations curated in SPIKE. Organism: Homo sapiens.

Member of: 40S ribosomal complex (complex); Ribosomal proteins (family)
Interacts with: NDRG1 (Y2H) [PMID 17145710]; RBM10 (IP) [PMID 16713569]; TSR2 (Y2H) [PMID 17145710]; GRB2 (Y2H) [PMID 17145710]; MAGEB2 (Y2H) [PMID 17145710, 17353931]; NELFCD (IP) [PMID 17353931]; EIF1B (Y2H) [PMID 17145710]